ModelSEED model template for human. Each reaction is followed by the functional roles that bring it into a model.

S-Adenosyl-L-methionine <=> H+ + 5-Methylthioadenosine + 1-Aminocyclopropane-1-carboxylate (rxn00128; conditional)
  requires: 1-aminocyclopropane-1-carboxylate synthase (EC 4.4.1.14)
H2O + 5-Methylthioadenosine <=> Adenine + 5-Methylthio-D-ribose (rxn01021; conditional)
  requires: (S-adenosylhomocysteine nucleosidase (EC 3.2.2.9) AND 5'-methylthioadenosine nucleosidase (EC 3.2.2.16)) OR adenosylhomocysteine nucleosidase (EC 3.2.2.9)
ATP + 5-Methylthio-D-ribose <=> ADP + H+ + methylthioribose-1-phosphate (rxn02894; conditional)
  requires: 5-methylthioribose kinase (EC 2.7.1.100) OR S-methyl-5-thioribose kinase (EC 2.7.1.100)
methylthioribose-1-phosphate <=> methylthioribulose-1-phosphate (rxn03057; conditional)
  requires: Methylthioribose-1-phosphate isomerase (EC 5.3.1.23)
methylthioribulose-1-phosphate => H2O + 2,3-diketo5-methylthio-1-phosphopentane (rxn05104; conditional)
  requires: Methylthioribulose-1-phosphate dehydratase (EC 4.2.1.109)
2,3-diketo5-methylthio-1-phosphopentane <=> 2-Hydroxy-3-keto-5-methylthiopentenyl-1-phosphate (rxn05105; conditional)
  requires: 2,3-diketo-5-methylthiopentyl-1-phosphate enolase OR 2,3-diketo-5-methylthiopentyl-1-phosphate enolase-phosphatase (EC 3.1.3.77)
H2O + 2-Hydroxy-3-keto-5-methylthiopentenyl-1-phosphate => Phosphate + 1,2-dihydroxy-3-keto-5-methylthiopentene (rxn05106; conditional)
  requires: 2,3-diketo-5-methylthiopentyl-1-phosphate enolase-phosphatase (EC 3.1.3.77) OR 2-hydroxy-3-keto-5-methylthiopentenyl-1-phosphate phosphatase
O2 + 1,2-dihydroxy-3-keto-5-methylthiopentene <=> Formate + H+ + CO + 3-Methylthiopropionate (rxn05091; conditional)
  requires: acireductone dioxygenase (Ni2+-requiring) (EC 1.13.11.53)
H2O + S-Adenosyl-homocysteine <=> Homocysteine + Adenosine (rxn00141; conditional)
  requires: Adenosylhomocysteinase (EC 3.3.1.1)
S-Adenosyl-L-methionine + Homocysteine => S-Adenosyl-homocysteine + L-Methionine + H+ (rxn00452; conditional)
  requires: Homocysteine S-methyltransferase (EC 2.1.1.10)
H2O + ATP + L-Methionine => Phosphate + PPi + S-Adenosyl-L-methionine (rxn00126; conditional)
  requires: Archaeal S-adenosylmethionine synthetase (EC 2.5.1.6) OR S-adenosylmethionine synthetase (EC 2.5.1.6)
H2O + S-Adenosyl-homocysteine <=> Adenine + S-Ribosylhomocysteine (rxn00143; conditional)
  requires: (S-adenosylhomocysteine nucleosidase (EC 3.2.2.9) AND 5'-methylthioadenosine nucleosidase (EC 3.2.2.16)) OR adenosylhomocysteine nucleosidase (EC 3.2.2.9)
Phosphate + 5-Methylthioadenosine <=> Adenine + methylthioribose-1-phosphate (rxn01022; conditional)
  requires: 5'-methylthioadenosine phosphorylase (EC 2.4.2.28)
Acetyl-CoA + L-Serine => CoA + O-Acetyl-L-serine (rxn00423; conditional)
  requires: Serine acetyltransferase (EC 2.3.1.30)
H2S + O-Acetyl-L-serine => Acetate + L-Cysteine (rxn00649; conditional)
  requires: Cysteine synthase (EC 2.5.1.47) OR Cysteine synthase B (EC 2.5.1.47)
H2O + L-Cysteine => NH3 + Pyruvate + H+ + H2S (rxn00566; conditional)
  requires: Cystathionine gamma-lyase (EC 4.4.1.1) OR Cystathionine beta-lyase (EC 4.4.1.8)
Sulfite + L-Cysteine <=> H+ + H2S + L-Cysteate (rxn00651; conditional)
2-Oxoglutarate + L-Cysteine <=> L-Glutamate + Mercaptopyruvate (rxn00647; conditional)
L-Glutamate + 4-methylthio 2-oxobutyrate <=> 2-Oxoglutarate + L-Methionine (rxn05108; conditional)
  requires: Glutamine-dependent 2-keto-4-methylthiobutyrate transaminase OR tyrosine transaminase (EC 2.6.1.5)
H2O + O2 + L-Methionine <=> NH3 + H2O2 + 4-methylthio 2-oxobutyrate (rxn00450; conditional)
L-Serine <=> H2O + Dehydroalanine (rxn00426; conditional)
2 GSH + L-Cystine <=> 2 L-Cysteine + Oxidized glutathione (rxn00826; conditional)
L-Cysteine <=> D-Cysteine (rxn00652; conditional)
2 GSH + Homocystine <=> Oxidized glutathione + 2 Homocysteine (rxn00956; conditional)
Homocysteine + 5-Methyltetrahydrofolate <=> L-Methionine + Tetrahydrofolate (rxn00693; conditional)
  requires: 5-methyltetrahydrofolate--homocysteine methyltransferase (EC 2.1.1.13) OR Methionine synthase activation domain (EC 2.1.1.13)
H2O + L-Methionine <=> NH3 + 2-Oxobutyrate + MTTL (rxn00456; conditional)
Acetyl-CoA + L-Homoserine => CoA + O-Acetyl-L-homoserine (rxn01303; conditional)
  requires: Homoserine O-acetyltransferase (EC 2.3.1.31)
H2S + O-Acetyl-L-homoserine => Acetate + Homocysteine (rxn00952; conditional)
  requires: O-acetylhomoserine sulfhydrylase (EC 2.5.1.49)
Homocysteine + 5-Methyltetrahydropteroyltri-L-glutamate <=> L-Methionine + Tetrahydropteroyltri-L-glutamate (rxn03052; conditional)
  requires: 5-methyltetrahydropteroyltriglutamate--homocysteine methyltransferase (EC 2.1.1.14)
H2O + L-Methionine + trdox <=> L-Methionine S-oxide + trdrd (rxn06077; conditional)
  requires: Peptide methionine sulfoxide reductase MsrA (EC 1.8.4.11) OR L-methionine (R)-S-oxide reductase (EC 1.8.4.14)
H2S2O3 + O-Acetyl-L-homoserine + trdrd => Acetate + H+ + Sulfite + Homocysteine + trdox (rxn06078; conditional)
  requires: O-acetylhomoserine sulfhydrylase (EC 2.5.1.49)
H2O + L-Cystathionine => NH3 + Pyruvate + Homocysteine (rxn15166; gapfilling)
H2O + D-Cysteine <=> NH3 + Pyruvate + H+ + H2S (rxn01365; conditional)
Succinyl-CoA + L-Homoserine => CoA + O-Succinyl-L-homoserine (rxn01304; conditional)
  requires: Homoserine O-succinyltransferase (EC 2.3.1.46)
H2O + O-Succinyl-L-homoserine => NH3 + Succinate + H+ + 2-Oxobutyrate (rxn00740; conditional)
  requires: Cystathionine gamma-synthase (EC 2.5.1.48)
H2O + L-Cystine <=> NH3 + Pyruvate + Thiocysteine (rxn01735; conditional)
Sulfite + Mercaptopyruvate <=> Pyruvate + H2S2O3 (rxn02229; conditional)
NAD + 3-Mercaptolactate <=> NADH + H+ + Mercaptopyruvate (rxn02228; conditional)
  requires: L-lactate dehydrogenase (EC 1.1.1.27)
2-Oxoglutarate + L-Cysteine <=> Mercaptopyruvate + DL-Glutamate (rxn15090; gapfilling)
2-Oxoglutarate + L-Cysteine <=> D-Glutamate + Mercaptopyruvate (rxn15091; gapfilling)
H2O + NAD + 3-Sulfinoalanine <=> NADH + NH3 + H+ + 3-Sulfinopyruvate (rxn01905; conditional)
H2O + 3-Sulfinopyruvate <=> Pyruvate + Sulfite (rxn15497; gapfilling)
NAD + (S)-3-Sulfolactate <=> NADH + H+ + 3-Sulfopyruvate (rxn03963; conditional)
  requires: (R)-2-hydroxyacid dehydrogenase (EC 1.1.1.272)
NADP + (2R)-3-Sulfolactate <=> NADPH + H+ + 3-Sulfopyruvate (rxn04935; conditional)
  requires: (R)-2-hydroxyacid dehydrogenase (EC 1.1.1.272)
2-Oxoglutarate + L-Cysteate <=> L-Glutamate + 3-Sulfopyruvate (rxn01757; conditional)
2-Oxoglutarate + 3-Sulfinoalanine <=> L-Glutamate + 3-Sulfinopyruvate (rxn01906; conditional)
S-Adenosyl-L-methionine + DNA cytosine => S-Adenosyl-homocysteine + H+ + DNA 5-methylcytosine (rxn06799; conditional)
  requires: SAM-dependent methlytransferase YrrT OR SAM-dependent methlytransferase UbiG
3-Sulfolactate <=> Pyruvate + Sulfite (rxn07449; conditional)
H2O + L-Cysteate <=> NH3 + Pyruvate + Sulfite (rxn07450; conditional)
(S)-3-Sulfolactate <=> Pyruvate + Sulfite (rxn15695; gapfilling)
(2R)-3-Sulfolactate <=> Pyruvate + Sulfite (rxn15696; gapfilling)
H2S2O3 + O-Acetyl-L-serine <=> Acetate + H+ + S-sulfocysteine (rxn02246; conditional)
L-Cysteine + O-Acetyl-L-homoserine <=> Acetate + H+ + Cystathionine (rxn02302; conditional)
  requires: Cystathionine gamma-synthase (EC 2.5.1.48)
O2 + L-Ascorbate + H+ + 1-Aminocyclopropane-1-carboxylate <=> 2 H2O + CO2 + HCN + Dehydroascorbate + Ethylene (rxn04992; conditional)
H+ + H2S + phosphoserine <=> Phosphate + L-Cysteine (rxn05035; conditional)
L-Cysteine + O-Succinyl-L-homoserine <=> Succinate + H+ + L-Cystathionine (rxn15395; gapfilling)
O2 + 1,2-dihydroxy-3-keto-5-methylthiopentene => Formate + 2 H+ + 4-methylthio 2-oxobutyrate (rxn05092; conditional)
  requires: 1,2-dihydroxy-3-keto-5-methylthiopentene dioxygenase (EC 1.13.11.54) OR acireductone dioxygenase [iron(II)-requiring] (EC 1.13.11.54)
H2O + 2,3-diketo5-methylthio-1-phosphopentane <=> Phosphate + 1,2-dihydroxy-3-keto-5-methylthiopentene (rxn05107; conditional)
H2S + O-Succinyl-L-homoserine => Succinate + Homocysteine (rxn05957; conditional)
  requires: O-succinylhomoserine sulfhydrylase (EC 4.2.99.9)
L-Cysteine + O-Acetyl-L-homoserine <=> Acetate + H+ + L-Cystathionine (rxn28338; gapfilling)
H2S2O3 + O-Acetyl-L-serine <=> Acetate + H+ + L-Selenocysteine (rxn34662; gapfilling)

The pathway above is Cysteine and methionine metabolism.